# Dihydrochelirubine
KEGG compound C05194
Also called: 13,14-Dihydro-5-methoxy-13-methyl-[1,3]benzodioxolo[5,6-c]-1,3-dioxolo[4,5-i]phenanthridine

Properties:
Formula: C21H17NO5
Exact mass: 363.1107
Mol weight: 363.36

Reactions:
Dihydrochelirubine + Oxygen + H+ <=> Chelirubine + Hydrogen peroxide (R04706, EC 1.5.3.12)
S-Adenosyl-L-methionine + 10-Hydroxydihydrosanguinarine <=> S-Adenosyl-L-homocysteine + Dihydrochelirubine + H+ (R04707, EC 2.1.1.119)
Dihydrochelirubine + [Reduced NADPH---hemoprotein reductase] + Oxygen <=> 12-Hydroxydihydrochelirubine + [Oxidized NADPH---hemoprotein reductase] + H2O (R04708, EC 1.14.14.101)
Dihydrochelirubine + NAD+ <=> Chelirubine + NADH + H+ (R10800, EC 1.3.1.107)
Dihydrochelirubine + NADP+ <=> Chelirubine + NADPH + H+ (R10801, EC 1.3.1.107)

Pathways:
Isoquinoline alkaloid biosynthesis (map00950)
Metabolic pathways (map01100)
Biosynthesis of secondary metabolites (map01110)

Classification:
Phytochemical compounds > Alkaloids > Alkaloids derived from tyrosine > Isoquinoline alkaloids

Cross-references:
CAS: 28342-26-9
PubChem: 7599
KNApSAcK: C00024643
NIKKAJI: J452.140D
